Coenzyme A biosynthesis in Alcanivorax borkumensis (strain ATCC 700651 / DSM 11573 / NCIMB 13689 / SK2)

Class: Cofactor biosynthesis

Sub-pathway: CoA from (R)-pantothenate
Step 1 of 5: Type III pantothenate kinase, gene coaX (ABO_0369), UniProt Q0VSN1, EC 2.7.1.33
  (R)-pantothenate + ATP = (R)-4'-phosphopantothenate + ADP + H(+) [RHEA:16373]
  Cofactors: NH4(+), K(+)
  Location: Cytoplasm
  Function: Catalyzes the phosphorylation of pantothenate (Pan), the first step in CoA biosynthesis.
  Evidence for the pathway: by sequence model
